Reactions and enzymes of one metabolic pathway
1. UDP-alpha-D-glucose + [glycogenin] = alpha-D-glucosyl-[glycogenin] + UDP + H+
   enzyme: glycogenin glucosyltransferase (EC 2.4.1.186) [Homo sapiens GYG2, GYG1; Mus musculus Gyg1; Saccharomyces cerevisiae S288C GLG1, GLG2]
   note: natural substrates
   ids: MetaCyc GLYCOGENIN-GLUCOSYLTRANSFERASE-RXN
2. UDP-alpha-D-glucose + alpha-D-glucosyl-[glycogenin] = (1,4-alpha-D-glucosyl)n-glucosyl glucogenin + UDP + H+
   enzyme: glycogenin glucosyltransferase (EC 2.4.1.186) [Homo sapiens GYG2, GYG1; Mus musculus Gyg1; Saccharomyces cerevisiae S288C GLG1, GLG2]
   note: natural substrates, polymer
   ids: MetaCyc RXN-7667
3. UDP-alpha-D-glucose + glucosylated glycogenin = glucosylated glycogenin + UDP
   enzyme: glycogen(starch) synthase (EC 2.4.1.11) [Homo sapiens GYS1, GYS2; Mus musculus Gys1, Gys2; Saccharomyces cerevisiae S288C GSY1, GSY2]
   note: natural substrates
   ids: MetaCyc RXN-7668
4. glucosylated glycogenin = glycogen
   enzyme: 1,4-alpha-glucan branching enzyme (EC 2.4.1.18) [Homo sapiens GBE1; Mus musculus Gbe1; Saccharomyces cerevisiae S288C GLC3; Escherichia coli K-12 glgB; Arabidopsis thaliana SBE2.1, SBE2.2, SBE3; Bacillus subtilis subsp. subtilis str. 168 glgB]
   note: Transfers a segment of a 1,4-α-D-glucan chain to a primary hydroxyl group in a similar glucan chain, forming a 1,6 branch point.; natural substrates
   ids: MetaCyc RXN-7669
Gene names in square brackets are Swiss-Prot proteins with that EC number.

Pathway: glycogen biosynthesis II (from UDP-D-Glucose) (MetaCyc pathway; reactions matched in BKMS-react)